MNXR167060: reaction in the MetaNetX namespace

Reaction: 2 H(+) + 3 O2 + 3 NADPH + 5alpha-cholest-7-en-3-one = 3 NADP(+) + (25S)-Delta7-dafachronate + 4 H2O
Mass and charge balanced.
Compounds:
- H(+) (MNXM1; mnx:PROTON), H, charge 1, SMILES [H+]
- O2 (MNXM735438; chebi:15379), O2, charge 0, SMILES O=O
- NADPH (MNXM738702; chebi:57783), C21H26N7O17P3, charge -4, SMILES NC(=O)C1=CN([C@@H]2O[C@H](COP(=O)([O-])OP(=O)([O-])OC[C@H]3O[C@@H](N4C=NC5=C4N=CN=C5N)[C@H](OP(=O)([O-])[O-])[C@@H]3O)[C@@H](O)[C@H]2O)C=CC1
- 5alpha-cholest-7-en-3-one (MNXM741681; chebi:71550), C27H44O, charge 0, SMILES CC(C)CCC[C@@H](C)[C@H]1CC[C@H]2C3=CC[C@H]4CC(=O)CC[C@]4(C)[C@H]3CC[C@]12C
- NADP(+) (MNXM5; chebi:58349), C21H25N7O17P3, charge -3, SMILES NC(=O)C1=CC=C[N+]([C@@H]2O[C@H](COP(=O)([O-])OP(=O)([O-])OC[C@H]3O[C@@H](N4C=NC5=C4N=CN=C5N)[C@H](OP(=O)([O-])[O-])[C@@H]3O)[C@@H](O)[C@H]2O)=C1
- (25S)-Delta7-dafachronate (MNXM731579; chebi:71542), C27H41O3, charge -1, SMILES C[C@H](CCC[C@H](C)C(=O)[O-])[C@H]1CC[C@H]2C3=CC[C@H]4CC(=O)CC[C@]4(C)[C@H]3CC[C@]12C
- H2O (WATER; mnx:WATER), H2O, charge 0, SMILES [H]O[H]

The same reaction in each source database:
- Rhea 35455: 5alpha-cholest-7-en-3-one + 3 NADPH + 3 O2 + 2 H(+) = (25S)-Delta7-dafachronate + 3 NADP(+) + 4 H2O
